Lysophospholipid Mediators in Health and Disease
Lysophospholipid Mediators in Health and Disease. Kuniyuki Kano, et al. Annu Rev Pathol. ;17:459-483. PMC9641500, F2

Production, degradation, transport, and action of lysophosphatidic acid (LPA) and sphingosine 1-phosphate (S1P). Whereas LPA is produced extracellularly, S1P is produced intracellularly. At least two pathways are postulated for LPA. (①) In the autotaxin (ATX) pathway, lysophospholipids (LPLs), mainly lysophosphatidylcholine (LPC), are produced by the action of phospholipase A1 or A2 (PLA1/2), and the resulting LPLs are converted to LPA by ATX. (②) In the non-ATX pathway, phosphatidic acid (PA) is generated on the cell membrane, possibly by phospholipase D (PLD), and the resulting PA is converted to LPA by PA-selective phospholipase A1 (PA-PLA1α). LPA targets the six LPA receptors (LPA1–6). LPA is specifically degraded by lipid phosphate phosphatases (LPPs) to monoacylglycerol (MAG) and phosphate. S1P is produced mainly from sphingosine (Sph) by a phosphorylation reaction. Two sphingosine kinases (SphK1 and SphK2) have been identified. S1P produced intracellularly is transported outside by S1P-specific transporters (Spns2 and MFSD2B). Meanwhile, S1P is degraded by lyase to hexadecenal (HD) and phosphoethanolamine (PE). After transport to the extracellular milieu, S1P binds to ApoM on high-density lipoprotein (HDL) and circulates in the bloodstream. LPPs are also responsible for extracellular degradation of S1P. HDL-bound S1P is brought close to the receptors (S1P1–5), which then activates intracellular signaling pathways.

Candidate Homo sapiens genes, from OCR of the figure and alias matching: PC, LPL, LPA, MAG, SPNS2, MFSD2B, SAMD9L, LPP, APOM, SPHK1, SPHK2
